Regulon: DnaA regulon
Organism: Escherichia coli K-12 MG1655
Source: RegulonDB 14.5
Regulator type: transcription factor
Targets: 18 genes (1 activated, 11 repressed, 6 both)
Sequences: binding site in capitals, flanks in lower case
DnaA is the linchpin element in the initiation of DNA replication in E. coli. It initiates the process of replication by binding to the origin of replication (oriC). This opens the origin to provide access to single-stranded DNA for the replicative helicase DnaB and its associated loading protein, DnaC, creating the two replication forks that will move outward as DNA polymerase synthesizes new DNA. DnaA is a central focus for regulation of this initiation process, maintaining the critical ratio of one initiation of DNA replication per cell division. As a consequence, a number of factors feed into the regulation of both DnaA abundance and activity, yielding an integrated control over this core cellular process. Recent reviews: |CITS: | DnaA interacts with oriC via binding at short DNA sequences known as "DnaA boxes" |CITS: |. Prior to the start of the replication initiation process, DnaA monomers are bound to three high-affinity sites within oriC. As the replication initiation process begins, DnaA oligomerizes, apparently "spidering out" from these high-affinity sites to facilitate binding of the low-affinity DnaA boxes |CITS: |. IHF binds at the same time as this shift from high- to low-affinity sites occurs, enhancing binding by DnaA to these low-affinity boxes |CITS: |. DnaA-ATP binds with somewhat greater affinity to the general oriC region than DnaA-ADP |CITS: |.
Encoded by: dnaA
Also called: DnaA; chromosomal replication initiator protein/DNA-binding transcriptional dual regulator DnaA
Active forms: DnaA-ATP
Inactive forms: DnaA-ADP
Effectors that activate it: ATP
Effectors that inactivate it: ADP

Regulated transcription units and genes:
- yjeV (promoter yjeVp, sigma70): yjeV, uncharacterized protein YjeV
    repressor when bound to ATP, site tctcaataaaATATCCACAgcgacgcgat at -55.0 from the transcription start; strong evidence (binding of purified proteins; gene expression analysis). PMID 8830270
    repressor when bound to ATP, site gtaaacagagTTATCCACAgcctcaggct at 13.0 from the transcription start; confirmed evidence (a person inferred or reviewed a computer inference of sequence function based on similarity to a consensus sequence.; chip-seq evidence used in manual assertion; binding of purified proteins; gene expression analysis; high-throughput dna affinity purification (dap) sequencing). PMID 39012340, 8830270, 34824476
- nrdAB-yfaE (promoter nrdAp, sigma70): nrdA, ribonucleoside-diphosphate reductase 1 subunit α; nrdB, ribonucleoside-diphosphate reductase 1 subunit β; yfaE, ferredoxin-like diferric-tyrosyl radical cofactor maintenance protein YfaE
    repressor when bound to ATP, site aagagggtcaTTTTCACACtatcttgcag at -14.0 from the transcription start; weak evidence (a person inferred or reviewed a computer inference of sequence function based on similarity to a consensus sequence.). PMID 20487274
    activator when bound to ATP, site ccttcctgagTTATCCACAaagttatgca at -48.0 from the transcription start; confirmed evidence (chip-seq evidence used in manual assertion; a person inferred or reviewed a computer inference of sequence function based on similarity to a consensus sequence.; binding of purified proteins; site mutation). PMID 39012340, 8288532, 9819053
    activator when bound to ATP, site tatccacaaaGTTATGCACttgcaagagg at -36.5 from the transcription start; confirmed evidence (chip-seq evidence used in manual assertion; a person inferred or reviewed a computer inference of sequence function based on similarity to a consensus sequence.; binding of purified proteins; site mutation). PMID 8288532, 9819053, 39012340
- dnaAN-recF (promoter dnaAp2, sigma70): dnaA, chromosomal replication initiator protein DnaA; dnaN, β sliding clamp; recF, recombination mediator protein RecF
    activator when bound to ATP, site tggaaagtccTGTGGATAAatcgggaaaa at -61.0 from the transcription start; confirmed evidence (binding of purified proteins; site mutation; high-throughput dna affinity purification (dap) sequencing). PMID 23092251, 34824476
    repressor when bound to ATP, site tggaaagtccTGTGGATAAatcgggaaaa at -61.0 from the transcription start; confirmed evidence (binding of purified proteins; site mutation; high-throughput dna affinity purification (dap) sequencing). PMID 23092251, 34824476
    activator when bound to ATP, site cgggaaaatcTGTGAGAAAcagaagatct at -40.0 from the transcription start; confirmed evidence (binding of purified proteins; site mutation; high-throughput dna affinity purification (dap) sequencing). PMID 23092251, 34824476
    repressor when bound to ATP, site cgggaaaatcTGTGAGAAAcagaagatct at -40.0 from the transcription start; confirmed evidence (binding of purified proteins; site mutation; high-throughput dna affinity purification (dap) sequencing). PMID 23092251, 34824476
    activator when bound to ATP, site tgtggataaaTCGGGAAAAtctgtgagaa at -51.0 from the transcription start; strong evidence (binding of purified proteins; high-throughput dna affinity purification (dap) sequencing). PMID 23092251, 34824476
    repressor when bound to ATP, site tgtggataaaTCGGGAAAAtctgtgagaa at -51.0 from the transcription start; strong evidence (binding of purified proteins; high-throughput dna affinity purification (dap) sequencing). PMID 23092251, 34824476
    activator when bound to ATP, site cttagcgagtTCTGGAAAGtcctgtggat at -73.0 from the transcription start; strong evidence (binding of purified proteins; high-throughput dna affinity purification (dap) sequencing). PMID 23092251, 34824476
    repressor when bound to ATP, site cttagcgagtTCTGGAAAGtcctgtggat at -73.0 from the transcription start; strong evidence (binding of purified proteins; high-throughput dna affinity purification (dap) sequencing). PMID 23092251, 34824476
    repressor when bound to ATP, site aagtcctgtgGATAAATCGggaaaatctg at -57.0 from the transcription start; strong evidence (chip-seq evidence used in manual assertion; binding of purified proteins; gene expression analysis; high-throughput dna affinity purification (dap) sequencing). PMID 8825783, 9254708, 34824476, 39012340
- uvrB (promoter uvrBp3, sigma70): uvrB, UvrABC excision nuclease subunit B
    repressor when bound to ATP, site ccactattccTGTGGATAAccatgtgtat at -27.0 from the transcription start; confirmed evidence (author statement; inferred by computational analysis; binding of purified proteins; site mutation; chip-seq evidence used in manual assertion; gene expression analysis; high-throughput dna affinity purification (dap) sequencing). PMID 29967594, 39012340, 34824476
    repressor when bound to ATP, site ctggagacagTTATCCACTattcctgtgg at -41.0 from the transcription start; confirmed evidence (inferred by computational analysis; binding of purified proteins; chip-seq evidence used in manual assertion; gene expression analysis; high-throughput dna affinity purification (dap) sequencing). PMID 29967594, 39012340, 34824476
    repressor when bound to ATP, site tggataaccaTGTGTATTAgagttagaaa at -15.0 from the transcription start; confirmed evidence (inferred by computational analysis; binding of purified proteins; chip-seq evidence used in manual assertion; gene expression analysis; high-throughput dna affinity purification (dap) sequencing). PMID 29967594, 39012340, 34824476
- uvrB (promoter uvrBp2, sigma70): uvrB, UvrABC excision nuclease subunit B
    repressor when bound to ATP, site tcttgacaaaTGTTAAAAAagccgttgct at -148.0 from the transcription start; strong evidence (inferred by computational analysis; binding of purified proteins; gene expression analysis). PMID 29967594
    repressor when bound to ATP, site gccgttgcttTGGGGATAAcccggtaagg at -128.0 from the transcription start; strong evidence (inferred by computational analysis; binding of purified proteins; gene expression analysis). PMID 29967594
    repressor when bound to ATP, site acagagtaaaTTTTGCTCAtgattgacag at -81.0 from the transcription start; strong evidence (inferred by computational analysis; binding of purified proteins; gene expression analysis). PMID 29967594
    repressor when bound to ATP, site aactgtttttTTATCCAGTataatttgtt at -16.0 from the transcription start; strong evidence (inferred by computational analysis; binding of purified proteins; gene expression analysis). PMID 29967594
- recN (promoter recNp, sigma70): recN, DNA repair protein RecN
    repressor when bound to ATP, site ccagtttataCTGTACACAataacagtaa at -4.0 from the transcription start; weak evidence (inferred by computational analysis; gene expression analysis). PMID 29967594
    repressor when bound to ATP, site gcctctttacTGTATATAAaaccagttta at -25.0 from the transcription start; weak evidence (inferred by computational analysis; gene expression analysis). PMID 29967594
- iraD (promoter iraDp1, sigma70): ytiC, protein YtiC; ytiD, protein YtiD; idlP, iraD leader peptide; iraD, anti-adaptor protein IraD
    repressor when bound to ATP, site agggaatggcTATGGAAAAtgagcatcaa at 341.0 from the transcription start; confirmed evidence (binding of purified proteins; site mutation; gene expression analysis). PMID 35445706
- iraD (promoter idlPp, sigma70): idlP, iraD leader peptide; iraD, anti-adaptor protein IraD
    repressor when bound to ATP, site agggaatggcTATGGAAAAtgagcatcaa at 61.0 from the transcription start; confirmed evidence (binding of purified proteins; site mutation; gene expression analysis). PMID 35445706
- dnaAN-recF (promoter dnaAp1): dnaA, chromosomal replication initiator protein DnaA; dnaN, β sliding clamp; recF, recombination mediator protein RecF
    repressor when bound to ATP, site aagtcctgtgGATAAATCGggaaaatctg at 23.0 from the transcription start; strong evidence (chip-seq evidence used in manual assertion; binding of purified proteins; gene expression analysis; high-throughput dna affinity purification (dap) sequencing). PMID 39012340, 8825783, 9254708, 34824476
- polA (promoter polAp): polA, DNA polymerase I
    activator when bound to ATP, site tgcacaaagtTATCCACATgacgatttgc at -101.0 from the transcription start; confirmed evidence (a person inferred or reviewed a computer inference of sequence function based on similarity to a consensus sequence.; chip-seq evidence used in manual assertion; binding of purified proteins; gene expression analysis; high-throughput dna affinity purification (dap) sequencing). PMID 39012340, 9106210, 34824476
- rpoH (promoter rpoHp4, sigma70): rpoH, RNA polymerase sigma factor RpoH
    repressor when bound to ATP, site gcattgaactTGTGGATAAaatcacggtc at -31.0 from the transcription start; weak evidence (a person inferred or reviewed a computer inference of sequence function based on similarity to a consensus sequence.; chip-seq evidence used in manual assertion; high-throughput dna affinity purification (dap) sequencing). PMID 39012340, 34824476, 2540187
    repressor when bound to ATP, site tgtgcgtaatTTATTCACAagcttgcatt at -55.0 from the transcription start; weak evidence (a person inferred or reviewed a computer inference of sequence function based on similarity to a consensus sequence.; binding of cellular extracts; chip-seq evidence used in manual assertion; author statement; high-throughput dna affinity purification (dap) sequencing). PMID 34824476, 2540187, 39012340
- rpoH (promoter rpoHp3, sigma24): rpoH, RNA polymerase sigma factor RpoH
    repressor when bound to ATP, site tgtgcgtaatTTATTCACAagcttgcatt at -48.0 from the transcription start; weak evidence (a person inferred or reviewed a computer inference of sequence function based on similarity to a consensus sequence.; binding of cellular extracts; chip-seq evidence used in manual assertion; author statement; high-throughput dna affinity purification (dap) sequencing). PMID 34824476, 2540187, 39012340
- guaBA (promoter guaBp, sigma70): guaB, inosine 5'-monophosphate dehydrogenase; guaA, GMP synthetase
    repressor when bound to ATP, site gtatcggcttTATCCACAAaaacatgtcc at 248.0 from the transcription start; strong evidence (a person inferred or reviewed a computer inference of sequence function based on similarity to a consensus sequence.; binding of purified proteins; gene expression analysis). PMID 1736096, 8917437
- aldA (promoter aldAp, sigma70): aldA, aldehyde dehydrogenase A
    repressor when bound to ATP, site gatgattgatGTTAATTAAcaatgtattc at -7.5 from the transcription start; strong evidence (binding of purified proteins; gene expression analysis). PMID 11160809
